MNXR161106: Phospholipid: diacylglycerol acyltransferase (20:5(5Z,8Z,11Z,14Z,17Z)/20:5(5Z,8Z,11Z,14Z,17Z)/22:6(4Z,7Z,10Z,13Z,16Z,19Z))

Reaction: 1,2-Diacyl-sn-glycerol(20:5(5Z,8Z,11Z,14Z,17Z)/20:5(5Z,8Z,11Z,14Z,17Z)) + Phosphatidylcholine(22:6(4Z,7Z,10Z,13Z,16Z,19Z)/22:6(4Z,7Z,10Z,13Z,16Z,19Z)) = 1-22:6(4Z,7Z,10Z,13Z,16Z,19Z)-2-lysophosphatidylcholine + Triacylglycerol (20:5(5Z,8Z,11Z,14Z,17Z)/20:5(5Z,8Z,11Z,14Z,17Z)/22:6(4Z,7Z,10Z,13Z,16Z,19Z))
Not balanced or not checked.
Compounds:
- 1,2-Diacyl-sn-glycerol(20:5(5Z,8Z,11Z,14Z,17Z)/20:5(5Z,8Z,11Z,14Z,17Z)) (MNXM1091561; biggM:12dgr205n3)
- Phosphatidylcholine(22:6(4Z,7Z,10Z,13Z,16Z,19Z)/22:6(4Z,7Z,10Z,13Z,16Z,19Z)) (MNXM1093808; biggM:pc226n3)
- 1-22:6(4Z,7Z,10Z,13Z,16Z,19Z)-2-lysophosphatidylcholine (MNXM1091655; biggM:1agpc226)
- Triacylglycerol (20:5(5Z,8Z,11Z,14Z,17Z)/20:5(5Z,8Z,11Z,14Z,17Z)/22:6(4Z,7Z,10Z,13Z,16Z,19Z)) (MNXM1094233; biggM:tag205n3205n3226n3)

The same reaction in each source database:
- BiGG PLDAGAT_EPA_EPA_DHA_PC_7_c (Phospholipid: diacylglycerol acyltransferase (20:5(5Z,8Z,11Z,14Z,17Z)/20:5(5Z,8Z,11Z,14Z,17Z)/22:6(4Z,7Z,10Z,13Z,16Z,19Z))): 1-22:6(4Z,7Z,10Z,13Z,16Z,19Z)-2-lysophosphatidylcholine + Triacylglycerol (20:5(5Z,8Z,11Z,14Z,17Z)/20:5(5Z,8Z,11Z,14Z,17Z)/22:6(4Z,7Z,10Z,13Z,16Z,19Z)) = 1,2-Diacyl-sn-glycerol(20:5(5Z,8Z,11Z,14Z,17Z)/20:5(5Z,8Z,11Z,14Z,17Z)) + Phosphatidylcholine(22:6(4Z,7Z,10Z,13Z,16Z,19Z)/22:6(4Z,7Z,10Z,13Z,16Z,19Z))
